Comt mouse PMID:31164811
GO-CAM causal activity model. Organism: Mus musculus.

Activities:
1. activity of Comt [PMID 31164811]
   is causally upstream of or within memory [PMID 31164811]
2. activity of Comt [PMID 31164811]
   is causally upstream of or within multicellular organismal response to stress [PMID 31164811]
3. activity of Comt [PMID 31164811]
   is causally upstream of or within behavioral fear response [PMID 31164811]
4. activity of Comt [PMID 31164811]
   is causally upstream of or within behavior [PMID 31164811]
5. activity of Comt [PMID 31164811]
   is causally upstream of or within response to wounding [PMID 31164811]
6. activity of Comt [PMID 31164811]
   is causally upstream of or within response to methylphenidate [PMID 31164811]

Gene products: Comt